Inflammation, Liver leads to Intestinal barrier, disruption
Key event relationship 3792, AOP-Wiki
Upstream event: Inflammation, Liver
Downstream event: Intestinal barrier, disruption

Part of:
- Intestinal FXR inhibition leading to steatohepatitis via gut‑liver axis dysregulation (AOP 642)